Caption: Four-factor model of thymidine utilization (adapted from Ref. []). The chemical species entering and leaving the precursor pool are shown. Abbreviations in parentheses refer to enzymes at control points in the model: TS: thymidylate synthetase; TP: thymidine phosphorylase; TK: thymidine kinase. The line following the exogenous pathway into DNA indicates exogenous thymidine flux measured by labeled thymidine.
Paper: Characterizing Tumors Using Metabolic Imaging: PET Imaging of Cellular Proliferation and Steroid Receptors. David A Mankoff, et al. Neoplasia. 2000 Jan;2(1-2):71-88. PMC1531868, F3
Pathway figure: Four-factor model of thymidine utilization (adapted from Ref
